Protein sumoylation in Cricetulus griseus (Chinese hamster) (Cricetulus barabensis griseus)

Class: Protein modification

Member: E3 SUMO-protein ligase EGR2, gene EGR2, UniProt P26633, EC 2.3.2.-
  Location: Nucleus
  Function: Sequence-specific DNA-binding transcription factor (By similarity). Plays a role in hindbrain segmentation by regulating the expression of a subset of homeobox containing genes and in Schwann cell myelination by regulating the expression of genes involved in the formation and maintenance of myelin (By similarity). Binds to two EGR2-consensus sites EGR2A (5'-CTGTAGGAG-3') and EGR2B (5'-ATGTAGGTG-3') in the HOXB3 enhancer and promotes HOXB3 transcriptional activation (By similarity). Binds to specific DNA sites located in the promoter region of HOXA4, HOXB2 and ERBB2 (By similarity). Regulates hindbrain segmentation by controlling the expression of Hox genes, such as HOXA4, HOXB3 and HOXB2, and thereby specifying odd and even rhombomeres (By similarity). Promotes the expression of HOXB3 in the rhombomere r5 in the hindbrain (By similarity). Regulates myelination in the peripheral nervous system after birth, possibly by regulating the expression of myelin proteins, such as MPZ, and by promoting the differentiation of Schwann cells (By similarity). Involved in the development of the jaw openener musculature, probably by playing a role in its innervation through trigeminal motor neurons (By similarity). May play a role in adipogenesis, possibly by regulating the expression of CEBPB (By similarity).
  Function: E3 SUMO-protein ligase helping SUMO1 conjugation to its coregulators NAB1 and NAB2, whose sumoylation down-regulates EGR2 transcriptional activity.
